Regulon: YjdR regulon
Species: Streptococcus gallolyticus UCN34
Database: RegPrecise 3
Biological process: Multidrug resistance
Regulator family: MarR
Regulator locus tag: GALLO_1290
Regulog: YjdR - Streptococcaceae
Regulator type: Transcription factor
Size: 3 genes in 1 operons
Method: comparative genomics reconstruction; positions are relative to the first gene's start codon

Regulated operons:
Operon yjdR-yfiB-yfiC
  Site: ATAGTTCTCATAAGAACTAT at -71 (score 6.7)
  yjdR (GALLO_1290): Predicted multidrug resistance transcriptional regulator, MarR family
  yfiB (GALLO_1289): Predicted ABC multidrug transporter, ATP-binding and permease protein
  yfiC (GALLO_1288): Predicted ABC multidrug transporter, ATP-binding and permease protein
